G6276-MONOMER (cpd29265) in ModelSEED biochemistry

Consumed in:
- Glyoxalate + G6276-MONOMER <=> MONOMER0-2201 (rxn28658)
- Allantoin + G6276-MONOMER <=> CPLX0-8071 (rxn28787)